Possible Homo sapiens genes, matched automatically to the figure's text: ATF7, CREB5, IFIT3, ATF2, IFIT1, CEBPD, JUN, CEBPA, IFIT2, ATF3, FOSL2, EGR1, ASNS, FOSB, CEBPB, CEBPE, FOS, BATF3, CEBPG, ISG20, DDIT3, ISG15, NMI, DBP, BATF, HLF, TRIB3

Caption: Network of type I interferon response- and UPR-related genes. Large circles, differentially expressed genes; small circles, genes with no significant change in expression; red circles, type I interferon response factors; yellow circles, genes regulating DNA transcription; blue circles, unfolded protein response genes; red lines, genes involved in physical protein-protein interactions; blue lines, genes involved in a common pathway. This network was seeded with k-means clusters 18 and 20, and many ribosomal protein genes were removed.
Paper: Venezuelan Equine Encephalitis Virus Induces Apoptosis through the Unfolded Protein Response Activation of EGR1. Alan Baer, et al. J Virol. 2016 Apr 1;90(7):3558-3572. PMC4794670, FIG 4
Pathway figure: Network of type I interferon response- and UPR-related genes
